Organism: Mus musculus

Ligands in cell-cell communication lists:
1. Slit2 (Slit homolog 2 protein): listed by ConnectomeDB2025, LIANA mouse consensus; PMID 28785723
2. Spon1 (Spondin-1): listed by ConnectomeDB2025, LIANA mouse consensus; inferred from the human pair; PMID 14983046
3. Cav1 (Caveolin-1): listed by Baccin 2020; most lists have ligand and receptor the other way round; membrane ligand; curators' verdict: incorrect
4. Cd74 (H-2 class II histocompatibility antigen gamma chain): listed by Baccin 2020; most lists have ligand and receptor the other way round; membrane ligand; curators' verdict: incorrect
5. Cntn3 (Contactin-3): listed by ConnectomeDB2025; PMID 31318883
6. Cntn4 (Contactin-4): listed by ConnectomeDB2025; PMID 25959733
7. Gpc1 (Glypican-1): listed by Baccin 2020; most lists have ligand and receptor the other way round; membrane ligand; curators' verdict: incorrect
8. Lrp1 (Prolow-density lipoprotein receptor-related protein 1): listed by Baccin 2020; most lists have ligand and receptor the other way round; membrane ligand; curators' verdict: incorrect
9. Mdga1 (MAM domain-containing glycosylphosphatidylinositol anchor protein 1): listed by ConnectomeDB2025; inferred from the human pair; PMID 35074912
10. Ncstn (Nicastrin): listed by Baccin 2020; most lists have ligand and receptor the other way round; membrane ligand; curators' verdict: incorrect
11. Ntn1 (Netrin-1): listed by ConnectomeDB2025; PMID 19148186, 22782894
12. Tnfrsf21 (Tumor necrosis factor receptor superfamily member 21): listed by Baccin 2020; most lists have ligand and receptor the other way round; membrane ligand; curators' verdict: incorrect
13. Wnt3a (Protein Wnt-3a): listed by ConnectomeDB2025; inferred from the human pair; PMID 34515635
14. Wnt5a (Protein Wnt-5a): listed by ConnectomeDB2025; PMID 34515635

Receptor: App
Protein name: Amyloid-beta precursor protein